Ortholog: U3 small nucleolar RNA-associated protein 13
KEGG ortholog K14555
Symbol: UTP13, TBL3

[Pathways]
Ribosome biogenesis in eukaryotes (map03008)

[Functional classification]
KEGG Orthology (KO) > Brite Hierarchies > Protein families: genetic information processing > Ribosome biogenesis
Ribosome biogenesis > Eukaryotic type > 90S particles > U3 small nucleolar RNA-associated proteins

[Genes in model organisms]
Homo sapiens (human): TBL3
Mus musculus (house mouse): Tbl3
Drosophila melanogaster (fruit fly): CG1671
Caenorhabditis elegans (nematode): Y53C12B.1
Saccharomyces cerevisiae (budding yeast): UTP13
Arabidopsis thaliana (thale cress): TOZ
Rattus norvegicus (rat): Tbl3
Danio rerio (zebrafish): tbl3
Schizosaccharomyces pombe (fission yeast): utp13
Oryza sativa japonica (Japanese rice): 4336833

[References]
Dragon F et al. A large nucleolar U3 ribonucleoprotein required for 18S ribosomal RNA biogenesis. Nature 417:967-70 (2002) doi:10.1038/nature00769
Perez-Fernandez J et al. The 90S preribosome is a multimodular structure that is assembled through a hierarchical mechanism. Mol Cell Biol 27:5414-29 (2007) doi:10.1128/MCB.00380-07
